Organism: Roseiflexus sp. (strain RS-1)

Sub-pathway: succinate from succinyl-CoA (ligase route)
Step 1 of 1: Succinate--CoA ligase [ADP-forming] subunit beta, gene sucC (RoseRS_3930), UniProt A5V080, EC 6.2.1.5
  succinyl-CoA + ADP + phosphate => succinate + ATP + CoA [RHEA:17661]
  succinyl-CoA + GDP + phosphate => GTP + succinate + CoA [RHEA:22120]
  Cofactors: Mg(2+)
  Function: Succinyl-CoA synthetase functions in the citric acid cycle (TCA), coupling the hydrolysis of succinyl-CoA to the synthesis of either ATP or GTP and thus represents the only step of substrate-level phosphorylation in the TCA. The beta subunit provides nucleotide specificity of the enzyme and binds the substrate succinate, while the binding sites for coenzyme A and phosphate are found in the alpha subunit.
  Evidence for the pathway: by sequence model

Pathway: tricarboxylic acid cycle (carbohydrate metabolism) in Roseiflexus sp. (strain RS-1).
